Kinamycin D (cpd09147) in ModelSEED biochemistry

formula C22H19N2O9, charge 1, mass 455.0; SMILES CC(=O)O[C@@H]1c2c(c3c(=O)c4cccc(O)c4c(=O)c=3c2=[N+]=N)[C@H](O)[C@@H](OC(C)=O)[C@]1(C)O; InChIKey NUNHABHZPAHWOU-DXBBTUNJSA-O

KEGG C12394; MetaCyc CPD-12945

Formed in:
- Prekinamycin => Kinamycin D (rxn04509)
- H2O [inside] + ATP [inside] + Kinamycin D [inside] => ADP [inside] + Phosphate [inside] + H+ [inside] + Kinamycin D [outside] (rxn18720, EC 3.6.3.44)